Pathway figure: Regulatory network that links the activities of an ensemble of transcriptional regulators, signaling components and survival factors in developing B cells into a common pathway
Paper: A global network of transcription factors, involving E2A, EBF1 and Foxo1, that orchestrates the B cell fate. Yin C Lin, et al. Nat Immunol. 2010 Jul;11(7):635-643. PMC2896911, F8
Possible Homo sapiens genes, matched automatically to the figure's text: HDAC7, CD79A, PAX5, CTCF, CD79B, BLK, CD19, E2F2, BCL11A, CXCR4, ERG, VPREB1, BLNK, POU2F1, VPREB3, EZH2, RAG1, ETS1, LEF1, IRF4, ID3, SYK, IRF8, PTEN, TCF7, FOXO1, BCL6, ID2, SOX4, RUNX2, NOTCH1, STAT3, RUNX3, HOXA7, SIRT3, GATA3, CEBPB, BCL2, EGR1, ETS2

Caption: Regulatory network that links the activities of an ensemble of transcriptional regulators, signaling components and survival factors in developing B cells into a common pathway. An integrative genome-wide analysis, using Cytoscape software, of protein-DNA binding and changes in transcript levels across E2A-deficient pre-pro-B, EBF1-deficient pre-pro-B and pro-B cells was used to identify transcriptional regulatory targets of E2A and EBF1, as well as genes bound by FOXO1. Resulting 2045 regulatory targets were divided into eight groups based on positive or negative changes in transcript levels in pro-B cells as compared to E2A or EBF1-deficient cells. Arrows represent gene activation whereas barred lines indicate transcriptional repression. Dotted lines represent FOXO1 occupancy. Selected genes from each group either known to play critical roles in B cell commitment or potential novel regulators are enlarged. All other genes are grouped into rings where the size of each ring indicates the relative number of members. Darker colors present loci that show FOXO1 occupancy.
